Pathway: L-rhamnose metabolism
Organism: Burkholderia cenocepacia (strain HI2424)

Class: Carbohydrate metabolism

Member: L-rhamnose mutarotase, gene rhaM (Bcen2424_6634), UniProt A0KDV0, EC 5.1.3.32
  alpha-L-rhamnose = beta-L-rhamnose [RHEA:25584]
  Location: Cytoplasm
  Evidence for the pathway: by sequence model
